Nalorphine
KEGG drug group DG01151

Class
* Analgesic
* DG01586  Opioid receptor antagonist

Members
* D08247  Nalorphine (INN)
* D08248  Nalorphine hydrochloride (USP)

Comment
* ATC code: V03AB02
